A pathway in Homo sapiens.

How the pathway is wired (the order is not curated; it follows the arrows of the diagram):
1. cholesterol => 27-Hydroxycholesterol (catalysed by CYP27A1; linked disease: Sterol 27-hydroxylase deficiency; Rhea 46401)
2. cholesterol => 7-alpha-Hydroxycholesterol (catalysed by CYP7A1; linked disease: Cholesterol 7α-hydroxylase deficiency; Rhea 21813; Hydroxylation)
3. 27-Hydroxycholesterol => 3beta-Hydroxy-5-cholestenoic acid (catalysed by CYP27A1; linked disease: Sterol 27-hydroxylase deficiency; Rhea 46093)
4. 3beta-Hydroxy-5-cholestenoic acid => 3beta,7alpha-Dihydroxy-5-cholestenoate (catalysed by CYP7B1; linked disease: Spastic Paraplegia 5A; Reactome R-HSA-191972)
5. 3beta,7alpha-Dihydroxy-5-cholestenoate => 7alpha,26-dihydroxycholest-4-en-3-one (catalysed by HSD3B7; linked disease: 3β-Dehydrogenase deficiency; Reactome R-HSA-193816)
6. 7alpha,26-dihydroxycholest-4-en-3-one => 7alpha,26-dihydroxy-5beta-cholestan-3-one (catalysed by AKR1D1; linked disease: 5β-Reductase deficiency; Reactome R-HSA-193824)
7. 7alpha,26-dihydroxy-5beta-cholestan-3-one => 5beta-cholestane-3alpha,7alpha,26-triol (catalysed by Aldo-keto reductase family 1 member C4 (AKR1C4); Reactome R-HSA-193841)
8. 5beta-cholestane-3alpha,7alpha,26-triol => 3alpha,7alpha-dihydroxy-5beta-cholestan-26-al (catalysed by CYP27A1; linked disease: Sterol 27-hydroxylase deficiency; Reactome R-HSA-193497)
9. 3alpha,7alpha-dihydroxy-5beta-cholestan-26-al => 3alpha,7alpha-dihydroxy-5beta-cholestan-26-oic acid (catalysed by CYP27A1; linked disease: Sterol 27-hydroxylase deficiency; Reactome R-HSA-193460)
10. 3alpha,7alpha-dihydroxy-5beta-cholestan-26-oic acid => (25R)-3alpha,7alpha-Dihydroxy-5beta-cholestanoyl-CoA (catalysed by Very long-chain acyl-CoA synthetase (SLC27A2); Reactome R-HSA-193424)
11. (25R)-3alpha,7alpha-Dihydroxy-5beta-cholestanoyl-CoA is linked to (25R)-3alpha,7alpha-Dihydroxy-5beta-cholestanoyl-CoA
12. (25R)-3alpha,7alpha-Dihydroxy-5beta-cholestanoyl-CoA => (25S)-3alpha,7alpha-Dihydroxy-5beta-cholestanoyl-CoA (catalysed by AMACR; linked disease: AMACR deficiency; Rhea 40456)
13. (25S)-3alpha,7alpha-Dihydroxy-5beta-cholestanoyl-CoA => 3alpha,7alpha-Dihydroxy-5beta-cholest-24-enoyl-CoA (catalysed by ACOX2; linked disease: Congenital bile acid synthesis defect 6; Reactome R-HSA-193369)
14. 3alpha,7alpha-Dihydroxy-5beta-cholest-24-enoyl-CoA => 3alpha,7alpha,24-trihydroxy -5beta-cholestan-26-oyl-CoA (catalysed by HSD17B4; linked disease: D-bifunctional protein deficiency; Reactome R-HSA-193535)
15. 3alpha,7alpha,24-trihydroxy -5beta-cholestan-26-oyl-CoA => 3alpha,7alpha-dihydroxy-24-oxo-5beta-cholestan-26-oyl-CoA (catalysed by HSD17B4; linked disease: D-bifunctional protein deficiency; Reactome R-HSA-193508)
16. 3alpha,7alpha-dihydroxy-24-oxo-5beta-cholestan-26-oyl-CoA => Chenodeoxycholoyl-CoA (catalysed by SCPx (SCP2); linked disease: Sterol carrier protein 2 deficiency; Reactome R-HSA-193533)
17. Chenodeoxycholoyl-CoA => Taurochenodeoxycholic acid (catalysed by Bile acid-CoA:amino acid N-acyltransferase (BAAT); linked disease: Bile acid amidation defect; Rhea 49785)
18. Chenodeoxycholoyl-CoA => Glycochenodeoxycholic acid [CYTOSOL] (catalysed by Bile acid-CoA:amino acid N-acyltransferase (BAAT); linked disease: Bile acid amidation defect; Rhea 49789)
19. Taurochenodeoxycholic acid => chenodeoxycholate(1-) [CYTOSOL] (Rhea 16310; Enzymatic step: intraluminal bacterial deconjugation)
20. Taurochenodeoxycholic acid -> [Enterohepatic circulation of bile acids] (dashed line)
21. chenodeoxycholate(1-) [CYTOSOL] => Chenodeoxycholoyl-CoA (catalysed by SLC27A5; linked disease: Bile acid-CoA ligase deficiency; Rhea 31513)
22. Glycochenodeoxycholic acid [CYTOSOL] => chenodeoxycholate(1-) [CYTOSOL] (Rhea 47114; Enzymatic step: intraluminal bacterial deconjugation)
23. Glycochenodeoxycholic acid [CYTOSOL] -> [Enterohepatic circulation of bile acids] (dashed line)
24. 7-alpha-Hydroxycholesterol => 7alpha-Hydroxy-4-cholesten-3-one (catalysed by HSD3B7; linked disease: 3β-Dehydrogenase deficiency; Rhea 11897)
25. 7alpha-Hydroxy-4-cholesten-3-one => 7alpha,12alpha-Dihydroxy-4-cholesten-3-one (catalysed by CYP8B1; Reactome R-HSA-192033)
26. 7alpha-Hydroxy-4-cholesten-3-one => 7alpha-hydroxy-5beta-cholestan-3-one (catalysed by AKR1D1; linked disease: 5β-Reductase deficiency; Rhea 46641)
27. 7alpha,12alpha-Dihydroxy-4-cholesten-3-one => 7alpha,12alpha-dihydroxy-5beta-cholestan-3-one (catalysed by AKR1D1; linked disease: 5β-Reductase deficiency; Rhea 46633)
28. 7alpha,12alpha-dihydroxy-5beta-cholestan-3-one => 5beta-cholestane-3alpha,7alpha,12alpha-triol (catalysed by Aldo-keto reductase family 1 member C4 (AKR1C4); Reactome R-HSA-192036)
29. 5beta-cholestane-3alpha,7alpha,12alpha-triol => 5beta-cholestane-3alpha,7alpha,12alpha,26-tetrol (catalysed by CYP27A1; linked disease: Sterol 27-hydroxylase deficiency; Reactome R-HSA-191999)
30. 5beta-cholestane-3alpha,7alpha,12alpha,26-tetrol => 3alpha,7alpha,12alpha-trihydroxy-5beta-cholestan-26-al (catalysed by CYP27A1; linked disease: Sterol 27-hydroxylase deficiency; Reactome R-HSA-192042)
31. 3alpha,7alpha,12alpha-trihydroxy-5beta-cholestan-26-al => 3alpha,7alpha,12alpha-trihydroxy-5beta-cholestan-26-oic acid (catalysed by CYP27A1; linked disease: Sterol 27-hydroxylase deficiency; Reactome R-HSA-192054)
32. 3alpha,7alpha,12alpha-trihydroxy-5beta-cholestan-26-oic acid => (25R)-3alpha,7alpha,12alpha-Trihydroxy-5beta-cholestan-26-oyl-CoA (catalysed by Very long-chain acyl-CoA synthetase (SLC27A2), BACS (SLC27A5); linked disease: Bile acid-CoA ligase deficiency; Reactome R-HSA-193401; Activated to CoA-ester at the endoplasmic reticulum.; PMID 11980911)
33. (25R)-3alpha,7alpha,12alpha-Trihydroxy-5beta-cholestan-26-oyl-CoA is linked to (25R)-3alpha,7alpha,12alpha-Trihydroxy-5beta-cholestan-26-oyl-CoA (catalysed by ABCD3 or PMP70; linked disease: Congenital bile acid synthesis defect type 5)
34. (25R)-3alpha,7alpha,12alpha-Trihydroxy-5beta-cholestan-26-oyl-CoA => (25S)-3alpha,7alpha,12alpha-trihydroxy-5beta-cholestanoyl-CoA (catalysed by AMACR; linked disease: AMACR deficiency; Reactome R-HSA-192056)
35. (25S)-3alpha,7alpha,12alpha-trihydroxy-5beta-cholestanoyl-CoA => 3alpha,7alpha,12alpha-Trihydroxy-5beta-cholest-24-enoyl-CoA (catalysed by ACOX2; linked disease: Congenital bile acid synthesis defect 6; Reactome R-HSA-192335)
36. 3alpha,7alpha,12alpha-Trihydroxy-5beta-cholest-24-enoyl-CoA => (24R,25R)-3alpha,7alpha,12alpha,24-tetrahydroxy -5beta-cholestan-26-oyl-CoA (catalysed by HSD17B4; linked disease: D-bifunctional protein deficiency; Reactome R-HSA-192331)
37. (24R,25R)-3alpha,7alpha,12alpha,24-tetrahydroxy -5beta-cholestan-26-oyl-CoA => 3α,7α,12α-trihydroxy-24-oxo-5β-cholestan-26-oyl-CoA (catalysed by HSD17B4; linked disease: D-bifunctional protein deficiency; Reactome R-HSA-193455)
38. 3α,7α,12α-trihydroxy-24-oxo-5β-cholestan-26-oyl-CoA => cholyl-CoA (catalysed by SCPx (SCP2); linked disease: Sterol carrier protein 2 deficiency; Reactome R-HSA-192341)
39. cholyl-CoA => Taurocholic acid (catalysed by Bile acid-CoA:amino acid N-acyltransferase (BAAT); linked disease: Bile acid amidation defect; Rhea 47101)
40. cholyl-CoA => Glycocholic acid [CYTOSOL] (catalysed by Bile acid-CoA:amino acid N-acyltransferase (BAAT); linked disease: Bile acid amidation defect; Rhea 14002)
41. Taurocholic acid => cholate [CYTOSOL] + Taurine (catalysed by CBH [CYTOSOL]; Rhea 47110; Enzymatic step: intraluminal bacterial deconjugation. Hydrolysis of taurocholic acid yields taurine.)
42. cholate [CYTOSOL] => cholyl-CoA (catalysed by SLC27A5; linked disease: Bile acid-CoA ligase deficiency; Rhea 23533)
43. Glycocholic acid [CYTOSOL] => cholate [CYTOSOL] (Rhea 19354; Enzymatic step: intraluminal bacterial deconjugation)
44. 7alpha-hydroxy-5beta-cholestan-3-one => 5beta-cholestane-3alpha,7alpha-diol (catalysed by Aldo-keto reductase family 1 member C4 (AKR1C4); Reactome R-HSA-192160)
45. 5beta-cholestane-3alpha,7alpha-diol => 5beta-Cholestane-3alpha,7alpha,27-triol (catalysed by CYP27A1; linked disease: Sterol 27-hydroxylase deficiency; Reactome R-HSA-193393)
46. 5beta-Cholestane-3alpha,7alpha,27-triol => 3alpha,7alpha-dihydroxy-5beta-cholestan-26-al (catalysed by CYP27A1; linked disease: Sterol 27-hydroxylase deficiency; Reactome R-HSA-193497)
47. phosphatidylcholines -> phosphatidylcholines (catalysed by ABCB4; linked disease: ABCB4 deficiency; Reactome R-HSA-5678706)
48. Phosphatidylserine -> Phosphatidylserine (catalysed by ATP8B1; linked disease: ATP8B1 deficiency; Reactome R-HSA-939763)
49. Bilirubin glucuronide -> Bilirubin glucuronide (catalysed by ABCC2; linked disease: ABCC2 deficiency; Reactome R-HSA-5679041)
50. cholesterol => Bile acid
51. Bile acid -> Bile acid (catalysed by ABCB11; linked disease: ABCB11 deficiency; Reactome R-HSA-193362)
52. SLCO1B1 -> [Bilirubin disposal] (dashed line)
53. SLCO1B3 -> [Bilirubin disposal] (dashed line)
54. (NTCP (SLC10A1), OATP1B1 (SLCO1B1), OATP1B3 (SLCO1B3), MRP2 (ABCC2), MRP3 (ABCC3), BSEP (ABCB11), MRP4 (ABCC4), OSTα (SLC51A), OSTβ (SLC51B), MDR1 (ABCB1), ILBP (FABP6), ASBT (SLC10A2)) -> [Enterohepatic circulation of bile acids] (dashed line)
55. taurocholate -> taurocholate (catalysed by SLCO1B3; linked disease: OATP1B3 disease; Rhea 71704; Previously reactome R-HSA-194079)
56. taurocholate -> taurocholate (catalysed by SLCO1B1; linked disease: OATP1B1 disease; Rhea 71704; Previous annotation Reactome R-HSA-194083)
57. taurocholate => Taurocholic acid (Assummed to be a spontenous conversion)
58. glycocholate -> glycocholate (catalysed by SLCO1B1; linked disease: OATP1B1 disease; Reactome R-HSA-194083)
59. glycocholate -> glycocholate (catalysed by SLCO1B3; linked disease: OATP1B3 disease; Reactome R-HSA-194079)
60. glycocholate => Glycocholic acid [CYTOSOL] (Assummed to be a spontenous conversion)

Members (30): SLCO1B1, SLCO1B3, ACOX2, SCP2, SLC27A5, cbh, ABCB11, ABCC2, CYP7A1, ABCB4, CYP7B1, HSD3B7, AKR1D1, CYP8B1, AMACR, AKR1C4, ATP8B1, CYP27A1, HSD17B4, SLC27A2, ABCD3, BAAT, SLC10A1, ABCC3, ABCC4, SLC51A, SLC51B, ABCB1, FABP6, SLC10A2

Compounds: 3alpha,7alpha,12alpha-Trihydroxy-5beta-cholest-24-enoyl-CoA, (24R,25R)-3alpha,7alpha,12alpha,24-tetrahydroxy -5beta-cholestan-26-oyl-CoA, 3alpha,7alpha-dihydroxy-5beta-cholestan-26-oic acid, 3alpha,7alpha,24-trihydroxy -5beta-cholestan-26-oyl-CoA, 3alpha,7alpha-Dihydroxy-5beta-cholest-24-enoyl-CoA, glycocholate, taurocholate, 3alpha,7alpha,12alpha-trihydroxy-5beta-cholestan-26-oic acid, 3alpha,7alpha-dihydroxy-24-oxo-5beta-cholestan-26-oyl-CoA, Taurine, 3α,7α,12α-trihydroxy-24-oxo-5β-cholestan-26-oyl-CoA, (25S)-3alpha,7alpha,12alpha-trihydroxy-5beta-cholestanoyl-CoA, 5beta-cholestane-3alpha,7alpha,26-triol, 3alpha,7alpha,12alpha-trihydroxy-5beta-cholestan-26-al, 3alpha,7alpha-dihydroxy-5beta-cholestan-26-al, 5beta-cholestane-3alpha,7alpha,12alpha,26-tetrol, 7alpha,26-dihydroxycholest-4-en-3-one, 7alpha,26-dihydroxy-5beta-cholestan-3-one, Phosphatidylserine, 3beta-Hydroxy-5-cholestenoic acid, Bile acid, phosphatidylcholines, Bilirubin glucuronide, chenodeoxycholate(1-), cholesterol, 7-alpha-Hydroxycholesterol, 7alpha,12alpha-Dihydroxy-4-cholesten-3-one, (25S)-3alpha,7alpha-Dihydroxy-5beta-cholestanoyl-CoA, 5beta-cholestane-3alpha,7alpha,12alpha-triol, Glycocholic acid, (25R)-3alpha,7alpha-Dihydroxy-5beta-cholestanoyl-CoA, cholyl-CoA, 3beta,7alpha-Dihydroxy-5-cholestenoate, Taurocholic acid, Chenodeoxycholoyl-CoA, 7alpha,12alpha-dihydroxy-5beta-cholestan-3-one, 5beta-cholestane-3alpha,7alpha-diol, cholate, 27-Hydroxycholesterol, 7alpha-hydroxy-5beta-cholestan-3-one, 7alpha-Hydroxy-4-cholesten-3-one, Glycochenodeoxycholic acid, Taurochenodeoxycholic acid, 5beta-Cholestane-3alpha,7alpha,27-triol, (25R)-3alpha,7alpha,12alpha-Trihydroxy-5beta-cholestan-26-oyl-CoA

This is the pathway: Disorders of bile acid synthesis and biliary transport
Homo sapiens pathway, WikiPathways WP5176
Classified as: alpha-methylacyl-CoA racemase deficiency; hepatocyte; progressive familial intrahepatic cholestasis 3; congenital bile acid synthesis defect; progressive familial intrahepatic cholestasis 2; secondary bile acid biosynthetic pathway; disease pathway; inborn error of metabolism pathway; hereditary spastic paraplegia 5A; cerebrotendinous xanthomatosis; bile acid biosynthetic pathway; primary bile acid biosynthetic pathway; Dubin-Johnson syndrome; transport pathway; bile acid transport pathway; progressive familial intrahepatic cholestasis 1

This pathway model displays disorders of bile acid synthesis and biliary transport. 

Bile acids have a crucial role in the absorption of lipids and hydrophilic vitamins. Furthermore, bile acids aid in the
maintenance of cholesterol homeostasis, excretion of toxic substances, processing of food intake, and used as signaling molecules
influencing glucose homeostasis, lipid metabolism, and energy expenditure.
First, bile acids with a low solubility (less hydrophilic, unconjugated) must be activated using CoA, so that conjugation to taurine or glycine can happen.

This model includes 20 disorders, of which 14 are enzyme deficiencies, and 6 are related to transporters. 

The enzyme deficiencies include 3β-Dehydrogenase deficiency, 5β-Reductase deficiency, Spastic Paraplegia 5A, Cholesterol 7α-hydroxylase deficiency, Sterol 27-hydroxylase deficiency, α-Methylacyl-CoA racemase (AMACR) deficiency, Bile acid amidation defect, and Bile acid-CoA ligase deficiency (BA CoA LD, BACS), congenital bile acid synthesis defect 6 and type 5, D-bifunctional protein deficiency, sterol carrier protein 2 deficiency. 

Disorders of transporters are related to deficiencies in ATP8B1 (Progressive familial intrahepatic cholestasis type 1; PFIC1), ABCB11 (Progressive familial intrahepatic cholestasis type 2; PFIC 2), ABCB4 (Progressive familial intrahepatic cholestasis type 3), and ABCC2 (Dubin-Johnson syndrome), as well as Rotor Syndrome (linked to two distinct genes, OATP1B1 and OATP1B3, related to taurocholate and glycocholate transport). 


This pathway is based on Chapter 34 of Blau’s ‘Physicians Guide to the Diagnosis, Treatment, and Follow-Up of Inherited Metabolic Diseases (ISBN 3642403360 (978-3642403361)), edition 4 (and is currently in the process of being updated to edition 5, Chapter 56). We would like to thank two authors from this chapter (Frédéric M. Vaz and Sacha Ferdinandusse) for their efforts in curating this pathway model!

Linked pathways: Bilirubin disposal; Enterohepatic circulation of bile acids
Diagram labels: Hepatocyte; More prominant early in life.; More significant in adults.; 'Neutral' pathway; 'Acidic' pathway; Endoplasmic reticulum; CANALICULUS; Peroxisome; - Side-chain shortening through β-oxidation - Converting C27-bile acids (cholestanoids) to C24-bile acids (cholanoids). - Amidation of newly synthesized bile acids; - Amidation of recycled bile acids; CYTOSOL; Assummed to be spontenous conversions (pH difference); Involved enzymes (different cellular locations); PORTAL BLOOD SYSTEM
Notes on components:
- SCPx (SCP2): Isoforms SCP2 and SCPx cooperate in peroxisomal oxidation of certain naturally occurring tetramethyl-branched fatty acyl-CoA [Source: UniProt]
- BACS (SLC27A5): AKA Bile acid-CoA ligase, gene symbol: SLC27A5, Long-chain fatty acid transport protein 5
- taurocholate: AKA cholyltaurine
- 3alpha,7alpha,12alpha-trihydroxy-5beta-cholestan-26-oic acid: AKA THCA, trihydroxycholestanoic acid, 3α,7α,12α-trihydroxy-5β-cholestanoic acid
- CBH: AKA conjugated bile acid hydrolase, or CBAH, bacterial conversion
- CBH: Tentatively annotated for species Clostridium perfringens (strain 13 / Type A), C. perfringens, based on Table 1 from PMID: 30098054
- CYP7A1: aka sterol 7α-hydroxylase
- 3beta,7alpha-Dihydroxy-5-cholestenoate: Alternative name: 3β,7α-Dihydroxy-5-cholestenoic acid
- 27-Hydroxycholesterol: C27-carboxylic acid
- 5beta-Cholestane-3alpha,7alpha,27-triol: Alternative name: 5β-Cholestan-3α,7α,27-triol
- CYP27A1: AKA sterol 27-hydroxylase
- Very long-chain acyl-CoA synthetase (SLC27A2): Full name: very long chain acyl-CoA synthase (VLCS)/di-/trihydroxycholestanoic acid-CoA ligase
- Very long-chain acyl-CoA synthetase (SLC27A2): Check annotation of this enzyme!
- Bile acid-CoA:amino acid N-acyltransferase (BAAT): amino acid N-acyltransferase (BAAT), which has a dual localization (peroxisome and cytosol)
- MRP4 (ABCC4): AKA ABBC4 (PMID:21103970); according to UniProt ABCC4 is the correct gene name.
- OSTα (SLC51A): heteromeric transporter OSTα-OSTβ , assumed to be gene SLC51A based on UniProt entry (gene name not mentioned in publication)
- OSTβ (SLC51B): heteromeric transporter OSTα-OSTβ , assumed to be gene SLC51B based on UniProt entry (gene name not mentioned in publication)
- MDR1 (ABCB1): AKA ABCB1A (PMID:21103970), UniProt: ABCB1 (ABCB1A is used for mouse). MDR1A in Figure (PMID:21103970)
Literature for components:
- CBH: PMID 15681903, 30098054
- Bile acid-CoA:amino acid N-acyltransferase (BAAT): PMID 28322867
References:
- Nenad Blau et al. (2021) Physician's Guide to the Diagnosis, Treatment, and Follow-Up of Inherited Metabolic Diseases Springer.
- McMillan HJ et al. (2012) Specific combination of compound heterozygous mutations in 17β-hydroxysteroid dehydrogenase type 4 (HSD17B4) defines a new subtype of D-bifunctional protein deficiency. Orphanet J Rare Dis. PMID 23181892
- Chong CP et al. (2012) Bile acid-CoA ligase deficiency--a new inborn error of bile acid metabolism. J Inherit Metab Dis. PMID 22089923
- Sean E McGarr et al. (2005) Diet, anaerobic bacterial metabolism, and colon cancer: a review of the literature J. Clin. Gastroenterol.. PMID 15681903
- Talaga ZJ et al. (2022) Dubin Johnson Syndrome . PMID 30725679
- Hadžić N et al. (2012) Diagnosis in bile acid-CoA: amino acid N-acyltransferase deficiency. World J Gastroenterol. PMID 22783059
- Verrips A et al. (2000) Clinical and molecular genetic characteristics of patients with cerebrotendinous xanthomatosis. Brain. PMID 10775536
- Nenad Blau et al. (2014) Physicians Guide to the Diagnosis, Treatment, and Follow-Up of Inherited Metabolic Diseases Springer.
- Clayton PT (2011) Disorders of bile acid synthesis. J Inherit Metab Dis. PMID 21229319
- Frédéric M Vaz et al. (2017) Bile acid analysis in human disorders of bile acid biosynthesis Mol. Aspects Med.. PMID 28322867
- Zixing Dong et al. (2018) Bile salt hydrolases: Structure and function, substrate preference, and inhibitor development Protein Sci.. PMID 30098054
- Clayton PT (1994) Delta 4-3-oxosteroid 5 beta-reductase deficiency and neonatal hemochromatosis. J Pediatr. PMID 7965448
- Setchell KD et al. (2003) Liver disease caused by failure to racemize trihydroxycholestanoic acid: gene mutation and effect of bile acid therapy. Gastroenterology. PMID 12512044
- Clayton PT et al. (2002) Mutations in the sterol 27-hydroxylase gene (CYP27A) cause hepatitis of infancy as well as cerebrotendinous xanthomatosis. J Inherit Metab Dis. PMID 12555943
- Pullinger CR et al. (2002) Human cholesterol 7alpha-hydroxylase (CYP7A1) deficiency has a hypercholesterolemic phenotype. J Clin Invest. PMID 12093894
- Pawlikowska L et al. (2010) Differences in presentation and progression between severe FIC1 and BSEP deficiencies. J Hepatol. PMID 20447715
- Clayton PT et al. (1987) Familial giant cell hepatitis associated with synthesis of 3 beta, 7 alpha-dihydroxy-and 3 beta,7 alpha, 12 alpha-trihydroxy-5-cholenoic acids. J Clin Invest. PMID 3470305
- van de Steeg E et al. (2012) Complete OATP1B1 and OATP1B3 deficiency causes human Rotor syndrome by interrupting conjugated bilirubin reuptake into the liver. J Clin Invest. PMID 22232210
- Subramaniam P et al. (2010) Variable clinical spectrum of the most common inborn error of bile acid metabolism--3beta-hydroxy-Delta 5-C27-steroid dehydrogenase deficiency. J Pediatr Gastroenterol Nutr. PMID 19915491
- Ferdinandusse S et al. (2006) Mutations in the gene encoding peroxisomal sterol carrier protein X (SCPx) cause leukencephalopathy with dystonia and motor neuropathy. Am J Hum Genet. PMID 16685654
- Jones-Hughes T et al. (2021) Epidemiology and burden of progressive familial intrahepatic cholestasis: a systematic review. Orphanet J Rare Dis. PMID 34082807
- Setchell KD et al. (1998) Identification of a new inborn error in bile acid synthesis: mutation of the oxysterol 7alpha-hydroxylase gene causes severe neonatal liver disease. J Clin Invest. PMID 9802883
- Monte MJ et al. (2017) ACOX2 deficiency: An inborn error of bile acid synthesis identified in an adolescent with persistent hypertransaminasemia. J Hepatol. PMID 27884763
- Gloerich J et al. (2003) A novel HPLC-based method to diagnose peroxisomal D-bifunctional protein enoyl-CoA hydratase deficiency. J Lipid Res. PMID 12562856
- Grønborg S et al. (2010) Typical cMRI pattern as diagnostic clue for D-bifunctional protein deficiency without apparent biochemical abnormalities in plasma. Am J Med Genet A. PMID 20949532
- Arnoldi A et al. (2012) Clinical phenotype variability in patients with hereditary spastic paraplegia type 5 associated with CYP7B1 mutations. Clin Genet. PMID 21214876
- Stephanie J Mihalik et al. (2002) Participation of two members of the very long-chain acyl-CoA synthetase family in bile acid synthesis and recycling J. Biol. Chem.. PMID 11980911
- Ferdinandusse S et al. (2000) Mutations in the gene encoding peroxisomal alpha-methylacyl-CoA racemase cause adult-onset sensory motor neuropathy. Nat Genet. PMID 10655068
- Vilarinho S et al. (2016) ACOX2 deficiency: A disorder of bile acid synthesis with transaminase elevation, liver fibrosis, ataxia, and cognitive impairment. Proc Natl Acad Sci U S A. PMID 27647924
- Thompson SA et al. (2008) Relapsing encephalopathy in a patient with alpha-methylacyl-CoA racemase deficiency. J Neurol Neurosurg Psychiatry. PMID 18032455
- Lemonde HA et al. (2003) Mutations in SRD5B1 (AKR1D1), the gene encoding delta(4)-3-oxosteroid 5beta-reductase, in hepatitis and liver failure in infancy. Gut. PMID 12970144